MNXR201030: xanthine oxidase

Reaction: urate (MNXM1105965) + H2O2 (MNXM732620) = O2 (MNXM735438) + 6,8-dihydroxypurine (MNXM740538) + H2O (WATER)
Mass and charge balanced.
Compounds:
- urate (MNXM1105965; chebi:17775), C5H4N4O3, charge 0, SMILES O=C1NC(=O)C2=C(N1)NC(=O)N2
- H2O2 (MNXM732620; chebi:16240), H2O2, charge 0, SMILES [H]OO[H]
- O2 (MNXM735438; chebi:15379), O2, charge 0, SMILES O=O
- 6,8-dihydroxypurine (MNXM740538; chebi:165832), C5H4N4O2, charge 0, SMILES O=C1NC2=C(N1)C(=O)NC=N2
- H2O (WATER; mnx:WATER), H2O, charge 0, SMILES [H]O[H]
EC numbers: 1.17.3.2 (xanthine oxidase)

The same reaction in each source database:
- Rhea 68028: 6,8-dihydroxypurine + O2 + H2O = urate + H2O2
